A KEGG ortholog group

Functional classification:
* KEGG Orthology (KO) > Brite Hierarchies > Protein families: signaling and cellular processes > Domain-containing proteins not elsewhere classified
* Domain-containing proteins not elsewhere classified > PDZ domain-containing proteins > MAGUK family proteins

This ortholog is MAGUK p55 subfamily member 2.
KEGG ortholog K24048
Symbol: MPP2

Genes in model organisms:
* Homo sapiens (human): MPP2, PALS2
* Mus musculus (house mouse): Mpp2, Pals2
* Drosophila melanogaster (fruit fly): vari
* Caenorhabditis elegans (nematode): magu-3
* Rattus norvegicus (rat): Pals2, Mpp2
* Danio rerio (zebrafish): pals2b, pals2a, mpp2b, mpp2a

References:
* Mazoyer S et al. A gene (DLG2) located at 17q12-q21 encodes a new homologue of the Drosophila tumor suppressor dIg-A. Genomics 28:25-31 (1995) PMID:7590743
* Tseng TC et al. VAM-1: a new member of the MAGUK family binds to human Veli-1 through a conserved domain. Biochim Biophys Acta 1518:249-59 (2001) doi:10.1016/s0167-4781(01)00191-9
